Pathway figure: Signaling pathways that may be triggered by cellular ferroptosis during intestinal I/R
Paper: Targeting cell death pathways in intestinal ischemia-reperfusion injury: a comprehensive review. Fei Wang, et al. Cell Death Discov. 2024;10(NA). PMC10912430, F5
Automatic matches of the figure's words to Homo sapiens gene names (unchecked): MAOB, TRPV1, GPX4, TERT, SLC7A11, ACSL4

Caption: The up/down arrows represent an increase/decrease in the expression of this gene during intestinal I/R injury. Arrows of the same color represent the same signaling pathway. I/R ischemia-reperfusion, MAO-B monoamine oxidase b, ROS Reactive Oxygen Species, HO-1 heme oxygenase 1, Nrf2 Nuclear factor erythroid 2-related factor 2, TERT telomerase reverse transcriptase, TRPV1 transient receptor potential cation channel subfamily V member 1, TfR1 Transferrin Receptor 1, MDA Malondialdehyde, 4-HNE 4-Hydroxynonenal, Gpx4 glutathione peroxidase 4, Sp1 special protein 1, ACSL4 Acyl-CoA synthetase long-chain family member 4
